intS
Escherichia coli K-12 MG1655, RegulonDB 14.5

Location: 2466545-2467702, forward strand
Promoter sequences: the transcription start is the capital letter

Genes in order:
1. intS (b2349): CPS-53 (KpLE1) prophage; prophage CPS-53 integrase

Transcription units:
- intS, from promoter intSp (sigma70), start -30 from intS, sequence ttcgtcatggttcgcttcagatcgttgacagccgcactccatgacgggtaaaaagtggatAaaataattttacccaccgga. Weak evidence, PMID 20949106.
